A compound

[Properties]
Formula: C14H16O4
Exact mass: 248.1049
Mol weight: 248.27

This compound is Prenyl caffeate.
KEGG compound C10487

[Cross-references]
CAS: 118971-61-2
PubChem: 12670
ChEBI: 8393
KNApSAcK: C00002768
PDB-CCD: PWH[PDBj]
NIKKAJI: J367.543B
